Pathway figure: Metabolic pathway for 4-OHE1(E2) in the absence or presence of NAC
Paper: The Molecular Etiology and Prevention of Estrogen-Initiated Cancers. Ercole Cavalieri, et al. Mol Aspects Med. ;0:1-55. PMC3938998, Figure 32
Text mining of the figure suggests these Homo sapiens genes: SOD1, SOD3, NLRP1, COMT, POR, SOD2
